Organism: Homo sapiens

Receptors in cell-cell communication lists:
CXCR4 (C-X-C chemokine receptor type 4): listed by Cellinker (via LIANA)

Ligand: ADRA1B
Protein name: Alpha-1B adrenergic receptor